Organism: Homo sapiens

Receptors in cell-cell communication lists:
1. S1PR1 (Sphingosine 1-phosphate receptor 1): listed by Pavlicev 2017
2. S1PR2 (Sphingosine 1-phosphate receptor 2): listed by Pavlicev 2017
3. S1PR3 (Sphingosine 1-phosphate receptor 3): listed by Pavlicev 2017
4. S1PR4 (Sphingosine 1-phosphate receptor 4): listed by Pavlicev 2017
5. S1PR5 (Sphingosine 1-phosphate receptor 5): listed by Pavlicev 2017

Ligand: ASAH2
Protein name: Neutral ceramidase